colanic acid building blocks biosynthesis

Organisms with evidence: Escherichia coli K-12 substr. MG1655
Source: MetaCyc
The source copy stores no step order; order and directions below are inferred from shared metabolites.

Reactions in order:
1. α-D-glucose 6-phosphate <=> β-D-fructofuranose 6-phosphate (EC 5.3.1.9; PGLUCISOM-RXN)
   enzyme: phosphoglucose isomerase [Arabidopsis thaliana], encoded by PGI1 (At4g24620); located in plastid
   enzyme: glucose-6-phosphate isomerase [Escherichia coli], encoded by pgi (b4025); inhibited by phosphoenolpyruvate (competitive), D-gluconate 6-phosphate; located in cytosol
   enzyme: phosphohexose isomerase, gene not recorded; inhibited by Hg2+, Ni2+, Sr2+, Zn2+, Cd2+, D-gluconate 6-phosphate (competitive), D-ribulose 5-phosphate (competitive), D-ribose 5-phosphate (competitive)
   enzyme: glucose-6-phosphate isomerase [Saccharomyces cerevisiae], encoded by PGI1 (YBR196C)
   enzyme: glucose-6-phosphate isomerase, gene not recorded (protein cytosolic glucose-6-phosphate isomerase)
   enzyme: glucose-6-phosphate isomerase [Spinacia oleracea], encoded by GPIS; located in cytoplasm
   enzyme: glucose-6-phosphate isomerase [Bifidobacterium bifidum], encoded by pgi
   enzyme: glucose-6-phosphate isomerase [Sulfolobus tokodaii], encoded by ST0242 (STK_02420)
   enzyme: glucose-6-phosphate isomerase [Lactobacillus fermentum], encoded by fruI (Q83XM3)
   enzyme: glucose-6-phosphate isomerase [Lactococcus lactis], encoded by pgi (LL2168)
   enzyme: glucose-6-phosphate isomerase [Homo sapiens], encoded by GPI (P06744)
   enzyme: glucose-6-phosphate isomerase [Mycoplasma pneumoniae], encoded by pgi (MPN_250); located in cytosol
   enzyme: glucose-6-phosphate isomerase [Giardia intestinalis], encoded by GL50803_9115 (E2RTY6)
   enzyme: glucose-6-phosphate isomerase [Pyrococcus furiosus], encoded by pgiA (PF0196)
   enzyme: glucose-6-phosphate isomerase [Thermotoga maritima], encoded by pgi (TM_1385)
   enzyme: glucose-6-phosphate isomerase [Mycobacterium tuberculosis], encoded by pgi (Rv0946c); located in inner membrane (sensu Actinobacteria), cytosol
2. β-D-fructofuranose 6-phosphate <=> D-mannopyranose 6-phosphate (EC 5.3.1.8; MANNPISOM-RXN)
   enzyme: phosphomannose isomerase, gene not recorded
   enzyme: phosphomannose isomerase [Pseudomonas aeruginosa], encoded by algA (PA3551); activated by Co2+, Ni2+, Mg2+, Mn2+; inhibited by L-dithiothreitol
   enzyme: mannose-6-phosphate isomerase [Escherichia coli], encoded by manA (b1613); cofactors: Zn2+; inhibited by 5-phospho-D-arabinonohydroxamate (competitive); located in cytosol
   enzyme: phosphomannose isomerase [Pyrococcus horikoshii], encoded by PH0925 (O58649)
   enzyme: mannose-6-phosphate isomerase [Sulfolobus tokodaii], encoded by ST0242 (STK_02420)
   enzyme: phosphomannose isomerase, gene not recorded; inhibited by 2-deoxy-6-phospho-D-gluconate (competitive), D-erythrose 4-phosphate (competitive), D-mannitol 1-phosphate (competitive), D-mannonate 6-phosphate (competitive)
3. D-mannopyranose 6-phosphate <=> α-D-mannose 1-phosphate (EC 5.4.2.8; PHOSMANMUT-RXN)
   enzyme: phosphomannose mutase [Pyrococcus horikoshii], encoded by PH0923 (O58651)
   enzyme: phosphomannomutase [Mycoplasma pneumoniae], encoded by manB (MPN_066)
   enzyme: phosphomannomutase [Arabidopsis thaliana], encoded by AT2G45790 (At2g45790); activated by α-glucose 1,6-bisphosphate
   enzyme: phosphomannomutase, gene not recorded
   enzyme: phosphomannomutase [Escherichia coli], encoded by cpsG (b2048); located in cytosol
   enzyme: phosphomannomutase [Pseudomonas aeruginosa], encoded by algC (PA5322); cofactors: Mg2+
4. H+ + α-D-mannose 1-phosphate + GTP => GDP-α-D-mannose + diphosphate (EC 2.7.7.13; 2.7.7.13-RXN)
   enzyme: GDP-D-mannose pyrophosphorylase [Sus scrofa], encoded by GMPP (Q9TRF4); activated by Mg2+ (allosteric)
   enzyme: mannose-1-phosphate-guanyltransferase, gene not recorded
   enzyme: GDP-D-mannose pyrophosphorylase [Pyrococcus horikoshii], encoded by PH0925 (O58649)
   enzyme: mannose-1-phosphate guanylyltransferase [Escherichia coli], encoded by cpsB (b2049); located in cytosol
   enzyme: GDP-D-mannose pyrophosphorylase [Pseudomonas aeruginosa], encoded by algA (PA3551); activated by Mn2+, Mg2+; inhibited by L-dithiothreitol
   enzyme: GDP-D-mannose pyrophosphorylase [Arabidopsis thaliana], encoded by CYT1 (At2g39770)
5. GDP-α-D-mannose => GDP-4-dehydro-α-D-rhamnose + H2O (EC 4.2.1.47; GDPMANDEHYDRA-RXN)
   enzyme: GDP-mannose 4,6-dehydratase [Escherichia coli], encoded by gmd (b2053); cofactors: NADP+; activated by Mg2+, Ca2+; inhibited by GDP-L-fucose (competitive), p-chloromercuriphenylsulfonate, GDP-α-D-glucose; located in cytosol
   enzyme: GDP-D-mannose dehydratase, gene not recorded; cofactors: NADP+
   enzyme: GDP-D-mannose 4,6-dehydratase [Pseudomonas aeruginosa], encoded by gmd (PA5453); cofactors: NAD(P)H
   enzyme: GDP-mannose 4,6-dehydratase [Streptomyces sp. FR-008], encoded by fscMIII (Q6W5P5)
   enzyme: GDP-D-mannose 4,6-dehydratase [Vibrio cholerae], encoded by rfbD (VC_0243)
   enzyme: GDP-mannose 4,6-dehydratase [Arabidopsis thaliana], encoded by MUR1 (At3g51160); cofactors: NADPH
   enzyme: GDP-α-D-mannose 4,6-dehydratase [Aggregatibacter actinomycetemcomitans], encoded by gmd (Q9JRN5)
   enzyme: GDP-mannose 4,6-dehydratase [Aneurinibacillus thermoaerophilus], encoded by gmd
6. GDP-4-dehydro-α-D-rhamnose => GDP-4-dehydro-6-deoxy-β-L-galactose (EC 5; FCLEPIM-RXN)
   enzyme: GDP-L-fucose synthase [Arabidopsis thaliana], encoded by GER1 (At1g73250)
   enzyme: GDP-L-fucose synthase [Escherichia coli], encoded by fcl (b2052); located in cytosol
7. GDP-4-dehydro-6-deoxy-β-L-galactose + NADPH + H+ => GDP-β-L-fucose + NADP+ (EC 1; FCLREDUCT-RXN)
   enzyme: GDP-L-fucose synthase [Arabidopsis thaliana], encoded by GER1 (At1g73250)
   enzyme: GDP-L-fucose synthase [Escherichia coli], encoded by fcl (b2052); located in cytosol
8. D-glucopyranose 6-phosphate <=> α-D-glucopyranose 1-phosphate (EC 5.4.2.2; PHOSPHOGLUCMUT-RXN)
   enzyme: phosphoglucomutase [Saccharomyces cerevisiae], encoded by PGM2 (YMR105C); inhibited by Li+
   enzyme: phosphoglucomutase [Homo sapiens], encoded by PGM2 (MSTP006)
   enzyme: phosphoglucomutase [Arabidopsis thaliana], encoded by PGM (At5g51820)
   enzyme: phosphoglucomutase [Saccharomyces cerevisiae], encoded by PGM1 (YKL127W)
   enzyme: α-phosphoglucomutase [Bacillus subtilis], encoded by pgcA (BSU09310)
   enzyme: phosphoglucomutase [Pseudomonas aeruginosa], encoded by algC (PA5322); cofactors: Mg2+
   enzyme: α-phosphoglucomutase, gene not recorded (protein StpPGM)
   enzyme: phosphoglucomutase [Homo sapiens], encoded by PGM2 (MSTP006); activated by Mg2+ (allosteric)
   enzyme: phosphoglucomutase [Escherichia coli], encoded by pgm (b0688); cofactors: Mg2+; activated by α-glucose 1,6-bisphosphate, L-cysteine; inhibited by acetyl-CoA (noncompetitive), GTP (noncompetitive), Be2+, p-chloromercuribenzoate, α-glucose 1,6-bisphosphate (competitive), Mn2+, Fe2+, dTDP (noncompetitive), α-D-glucopyranose 1-phosphate (competitive), Cu+, coenzyme A (noncompetitive), Al3+; located in cytosol
   enzyme: phosphoglucomutase [Mycobacterium tuberculosis], encoded by pgmA (I6Y2G3); inhibited by β-D-fructose 2,6-bisphosphate (competitive); located in cytosol
   enzyme: phosphoglucomutase [Homo sapiens], encoded by PGM1 (P36871); cofactors: Mg2+; located in cytoplasm
   enzyme: phosphoglucomutase [Bifidobacterium longum], encoded by pgmA
   enzyme: phosphoglucomutase [Lactococcus lactis], encoded by pgmA
   enzyme: phosphoglucomutase [Solanum tuberosum], encoded by pgm II
   enzyme: phosphoglucomutase [Yersinia enterocolitica (type O:8)], encoded by pgm (A1JQP9)
9. α-D-glucopyranose 1-phosphate + UTP + H+ <=> UDP-α-D-glucose + diphosphate (EC 2.7.7.64, 2.7.7.9; GLUC1PURIDYLTRANS-RXN)
   enzyme: UDP-glucose pyrophosphorylase [Mus musculus], encoded by Ugp2 (Q91ZJ5)
   enzyme: UTP—glucose-1-phosphate uridylyltransferase [Escherichia coli], encoded by galU (b1236); cofactors: Mg2+; located in cytosol
   enzyme: UDP-glucose pyrophosphorylase, gene not recorded
   enzyme: UTP-glucose-1-phosphate uridylyltransferase [Bacillus subtilis], encoded by gtaB (BSU35670)
   enzyme: UTP:glucose-1-phosphate uridylyltransferase [Arabidopsis thaliana], encoded by AT5G52560 (At5g52560)
   enzyme: UDP-D-glucose pyrophosphorylase [Pisum sativum], encoded by USP (Q5W915); activated by Mg2+, Mn2+; inhibited by diphosphate
   enzyme: UTP--glucose-1-phosphate uridylyltransferase [Staphylococcus aureus], encoded by gtaB (SAOUHSC_02801)
   enzyme: UDP-glucose pyrophosphorylase [Leishmania major], encoded by USP (D3G6S4)
   enzyme: UDP-glucose pyrophosphorylase [Mycoplasma pneumoniae], encoded by galU (MPN_667)
   enzyme: UDP-glucose pyrophosphorylase [Arabidopsis thaliana], encoded by UGP (At3g03250)
   enzyme: UDP-glucose pyrophosphorylase [Homo sapiens], encoded by UGP2 (Q16851)
   enzyme: UTP--glucose-1-phosphate uridylyltransferase [Haloferax volcanii], encoded by aglF (HVO_1527)
   enzyme: glucose-1-phosphate uridylyltransferase [Arabidopsis thaliana], encoded by AT2G35020.1 (At2g35020)
   enzyme: UDP-glucose pyrophosphorylase [Saccharomyces cerevisiae], encoded by UGP1 (YKL035W); cofactors: Mg2+; inhibited by CDTA
   enzyme: UDP-galactose/glucose pyrophosphorylase [Cucumis melo], encoded by UGGPase (Q0GZS3)
10. UDP-α-D-galactose <=> UDP-α-D-glucose (EC 5.1.3.2; UDPGLUCEPIM-RXN)
   enzyme: UDP-glucose-4-epimerase [Streptococcus thermophilus], encoded by galE (P21977)
   enzyme: UDP-galactose 4-epimerase [Homo sapiens], encoded by GALE (Q14376); cofactors: NAD+
   enzyme: UDP-glucose 4-epimerase [Escherichia coli], encoded by galE (b0759); cofactors: NAD+; inhibited by UMP (competitive), UDP-α-D-fucopyranose (competitive), 8-anilinonaphthalenesulfonate (competitive), p-(bromoacetamido)phenyl uridyl pyrophosphate (irreversible), P1-uridyl-P2-phenyl diphosphate (competitive), uridine-5'-diphosphate chloroacetol, uridine-5'-diphosphate bromoacetol, P1-uridyl-P2-methyl diphosphate; located in cytosol
   enzyme: UDP-glucose 4-epimerase [Aspergillus fumigatus], encoded by uge5 (Q4WV46)
   enzyme: UDP-galactose 4-epimerase [Mycobacterium tuberculosis], encoded by galE1 (Rv3634c); cofactors: NAD+; located in cytosol, inner membrane (sensu Actinobacteria)
   enzyme: UDP-galactose 4-epimerase [Bacillus subtilis], encoded by galE (BSU38860)
   enzyme: UDP-D-glucose/UDP-D-galactose 4-epimerase [Arabidopsis thaliana], encoded by UGE1 (At1g12780); cofactors: NAD+; inhibited by NADPH, UDP, UDP-α-D-glucuronate, UDP-L-arabinose, NADH, UDP-N-acetyl-α-D-glucosamine, UDP-α-D-xylose
   enzyme: UDP-galactose 4-epimerase, gene not recorded; cofactors: NAD+; inhibited by NADH (competitive)
   enzyme: UDP-glucose 4-epimerase [Emericella nidulans], encoded by ugeA (C8VAU8); located in cytoplasm
11. UDP-α-D-glucose + H2O + 2 NAD+ => UDP-α-D-glucuronate + 2 NADH + 3 H+ (EC 1.1.1.22; UGD-RXN)
   enzyme: UDP-glucose dehydrogenase, gene not recorded
   enzyme: UDP-glucose 6-dehydrogenase [Bacillus subtilis], encoded by tuaD (BSU35580); located in cytosol
   enzyme: UDP-glucose 6-dehydrogenase [Streptococcus pneumoniae], encoded by ugd (Q57346)
   enzyme: UDP-glucose dehydrogenase, gene not recorded; inhibited by UDP-α-D-xylose (competitive), NADH (competitive), p-chloromercuribenzoate, UDP-α-D-glucuronate (competitive)
   enzyme: UDP-glucose 6-dehydrogenase [Haloferax volcanii], encoded by aglM (HVO_1531)
   enzyme: UDP-glucose dehydrogenase [Nicotiana tabacum], encoded by ADH2 (Q6IVK8)
   enzyme: UDP-glucose 6-dehydrogenase [Escherichia coli], encoded by ugd (b2028); activated by NADH; located in cytosol
   enzyme: UDP-glucose dehydrogenase [Mus musculus], encoded by Ugdh (O70475)
   follows step 9

Genes (54): PGI1, pgi, GPIS, ST0242, fruI, GPI, GL50803_9115, pgiA, algA, manA, PH0925, PH0923, manB, AT2G45790, cpsG, algC, GMPP, cpsB, CYT1, gmd, fscMIII, rfbD, MUR1, GER1, fcl, PGM2, PGM, PGM1, pgcA, pgm, pgmA, pgm II, Ugp2, galU, gtaB, AT5G52560, USP, UGP, UGP2, aglF, AT2G35020.1, UGP1, UGGPase, galE, GALE, uge5, galE1, UGE1, ugeA, tuaD, ugd, aglM, ADH2, Ugdh

Identifier: COLANSYN-PWY
Pathway class: Carbohydrate Biosynthesis
Sub-pathways: UDP-alpha-D-glucuronate biosynthesis (from UDP-glucose); UDP-alpha-D-galactose biosynthesis; UDP-alpha-D-glucose biosynthesis; GDP-mannose biosynthesis; GDP-L-fucose biosynthesis I (from GDP-D-mannose)
Expected taxonomic range: Pseudomonadota
Key reactions: GDP-L-fucose synthase; GDP-L-fucose synthase
References: PMID 4941627, 3888955, 4902806, 16153174, 12045108, 8759852, 8763957, 16756484

Summary:
Colanic acid, also known as the M antigen, is an extracellular polysaccharide found in Enterobacteriaceae. It is a polyanionic heteropolysaccharide containing a repeat unit with D-glucose, L-fucose, D-galactose, and D-glucuronate sugars that are nonstoichiometrically decorated with O-acetyl and pyruvate side chains [PMID 4902806, 4941627]. The sugars need to be activated in the form of nucleotide sugars ( UDP-α-D-glucose, GDP-β-L-fucose, UDP-α-D-galactose and UDP-α-D-glucuronate, respectively) prior to their assembly [PMID 8759852, 8763957].

The colanic acid polysaccharide repeat is assembled on the membrane lipid all-trans-dodecaprenyl diphosphate by a series of glycosyl transferases on the cytoplasmic face of the inner membrane, after which the single repeat is flipped to the periplasmic side and polymerized by the Wzy-dependent pathway (reviewed in [PMID 12045108] and [PMID 16756484]). Subsequently, the polymer is believed to be cleaved from the all-trans-dodecaprenyl diphosphate anchor, transported across the periplasm, and excreted into the extracellular space, although this process is not well understood.

Colanic acid biosynthesis has been linked to a cluster of 19 genes, which were named wca [PMID 8759852, 8763957]. This gene cluster is tightly regulated by a complex signal transduction cascade governed by the rcs (regulator of capsule synthesis) phosphorelay system [PMID 3888955, 16153174].
